Hedgehog signaling pathway and representative inhibitors of SMO, GLI and BRD4
Development of hedgehog pathway inhibitors by epigenetically targeting GLI through BET bromodomain for the treatment of medulloblastoma. Xiaohua Liu, et al. Acta Pharm Sin B. 2021 Feb;11(2):488-504. PMC7893122, F1

The hedgehog signaling pathway and representative inhibitors of SMO, GLI and BRD4. Ac, acetylation; BRD4, bromodomain-containing protein 4; GLI, glioma-associated oncogene homolog protein; GLIA, activated GLI; HH, hedgehog; PTCH, patched; SMO, smoothened; SUFU, suppressor of fused.

Text mining of the figure suggests these Homo sapiens genes: SMO, PTCH1, SUFU, BRD4, GLI1, GLI2, GLI3, CCND1
Text mining of the figure suggests these Mus musculus genes: Smo, Ptch1, Sufu, Brd4, Gli1, Gli2, Gli3, ac, Ccnd1
